# Desirudin (USAN/INN)
KEGG drug D03692
Also called: Iprivask (TN)

## Properties
- Formula: C287H440N80O110S6
- Exact mass: 6958.9620
- Mol weight: 6963.44
- Type: Peptide
- Sequence: VVYTDCTESG QNLCLCEGSN VCGQGNKCIL GSDGEKNQCV TGEGTPKPQS HNDGDFEEIP EEYLQ (Disulfide bridge: 6-14, 16-28, 22-39)

## Efficacy
- Anticoagulant, Thrombin inhibitor

## Targets
- F2a

## Pathways of the targets
- Complement and coagulation cascades (hsa04610)
- Platelet activation (hsa04611)

## Class
- Blood modifier agent
- DG01950  Antithrombotic agent
- DG01511  Thrombin inhibitor

## Classification
- Anatomical Therapeutic Chemical (ATC) classification > B BLOOD AND BLOOD FORMING ORGANS > B01 ANTITHROMBOTIC AGENTS > B01A ANTITHROMBOTIC AGENTS > B01AE Direct thrombin inhibitors > B01AE01 Desirudin
- Drug groups > Blood modifier agent > DG01950  Antithrombotic agent > DG01511  Thrombin inhibitor
- Target-based classification of drugs > Peptidases and inhibitors > Serine peptidases > Chymotrypsin family > F2a

## Comment
- Peptide
- Hirudin derivative
- ATC code: B01AE01

## Cross-references
- CAS: 120993-53-5
- PubChem: 17397786
